GUCA2A (Homo sapiens): relations recorded in Comparative Toxicogenomics Database

GUCA2A is affected by Resveratrol [PMID 23557933]; atrazine [PMID 22378314]; benzo[a]pyrene [PMID 27901495]; cyclosporin A [PMID 21865292, 27989131]; propanal [PMID 26079696].